# NPNT
Type: protein
Organism: Homo sapiens
Identifier: Q6UXI9
Protein name: Nephronectin

Curated causal relations that act on it:
FREM1 (FRAS1-related extracellular matrix protein 1) increases the expression of NPNT by transcriptional regulation.
  Evidence (PMID 22613833; Mus musculus): The loss of QBRICK significantly diminished the expression of nephronectin, an integrin α8β1 ligand necessary for renal development. In vivo, nephronectin associated with QBRICK and localized at the sublamina densa region, where QBRICK was also located. Collectively, these findings indicate that QBRICK facilitates the integrin α8β1-dependent interactions of cells with basement membranes by regulating the basement membrane assembly of nephronectin and explain why renal defects occur in Fraser syndrome.

KLF2 (Krueppel-like factor 2) increases the expression of NPNT by transcriptional regulation (indirect).
  Evidence (PMID 23612709; Homo sapiens, skeletal muscle satellite cell, skeletal muscle): The MEK5-dependent activation of ERK5 promotes binding of the transcription factor SP1 to the promoter of the genes encoding the transcription factors Klf2 and Klf4, leading to their increased abundance. Subsequently, Klf2 and Klf4 bind to the Npnt promoter and induce the production of nephronectin during myoblast fusion

KLF4 (Krueppel-like factor 4) increases the expression of NPNT by transcriptional regulation (indirect).
  Evidence (PMID 23612709; Homo sapiens, skeletal muscle satellite cell, skeletal muscle): The MEK5-dependent activation of ERK5 promotes binding of the transcription factor SP1 to the promoter of the genes encoding the transcription factors Klf2 and Klf4, leading to their increased abundance. Subsequently, Klf2 and Klf4 bind to the Npnt promoter and induce the production of nephronectin during myoblast fusion